Left side:
- a III(4)-a-Fuc-Lc4Cer(d18:1(4E)) [β-D-Gal-(1→3)-[α-L-Fuc-(1→4)]-β-D-GlcNAc-(1→3)-β-D-Gal-(1→4)-β-D-Glc-(1↔1')-Cer]: CHEBI:90292; formula C51H89N2O27R, charge 0; SMILES *C(=O)N[C@@H](CO[C@@H]1O[C@H](CO)[C@@H](O[C@@H]2O[C@H](CO)[C@H](O)[C@H](O[C@@H]3O[C@H](CO)[C@@H](O[C@@H]4O[C@@H](C)[C@@H](O)[C@@H](O)[C@@H]4O)[C@H](O[C@@H]4O[C@H](CO)[C@H](O)[C@H](O)[C@H]4O)[C@H]3NC(C)=O)[C@H]2O)[C@H](O)[C@H]1O)[C@H](O)/C=C/CCCCCCCCCCCCC
- GDP-beta-L-fucose [GDP-β-L-fucose(2−)]: CHEBI:57273; formula C16H23N5O15P2, charge -2; SMILES C[C@@H]1O[C@H](OP(=O)([O-])OP(=O)([O-])OC[C@H]2O[C@@H](n3cnc4c(=O)[nH]c(N)nc43)[C@H](O)[C@@H]2O)[C@@H](O)[C@H](O)[C@@H]1O
Right side:
- a lactoside IV(2),III(4)-a-[Fuc]2-Lc4Cer(d18:1(4E)) [α-L-Fuc-(1→2)-β-D-Gal-(1→3)-[α-L-Fuc-(1→4)]-β-D-GlcNAc-(1→3)-β-D-Gal-(1→4)-β-D-Glc-(1→1')-Cer]: CHEBI:63231; formula C57H99N2O31R, charge 0; SMILES *C(=O)N[C@@H](CO[C@@H]1O[C@H](CO)[C@@H](O[C@@H]2O[C@H](CO)[C@H](O)[C@H](O[C@@H]3O[C@H](CO)[C@@H](O[C@@H]4O[C@@H](C)[C@@H](O)[C@@H](O)[C@@H]4O)[C@H](O[C@@H]4O[C@H](CO)[C@H](O)[C@H](O)[C@H]4O[C@@H]4O[C@@H](C)[C@@H](O)[C@@H](O)[C@@H]4O)[C@H]3NC(C)=O)[C@H]2O)[C@H](O)[C@H]1O)[C@H](O)/C=C/CCCCCCCCCCCCC
- GDP [GDP(3−)]: CHEBI:58189; formula C10H12N5O11P2, charge -3; SMILES Nc1nc2c(ncn2[C@@H]2O[C@H](COP(=O)([O-])OP(=O)([O-])[O-])[C@@H](O)[C@H]2O)c(=O)[nH]1
- H(+) [hydron]: CHEBI:15378; formula H, charge 1; SMILES [H+]
Reaction SMILES (left to right): *C(=O)N[C@@H](CO[C@@H]1O[C@H](CO)[C@@H](O[C@@H]2O[C@H](CO)[C@H](O)[C@H](O[C@@H]3O[C@H](CO)[C@@H](O[C@@H]4O[C@@H](C)[C@@H](O)[C@@H](O)[C@@H]4O)[C@H](O[C@@H]4O[C@H](CO)[C@H](O)[C@H](O)[C@H]4O)[C@H]3NC(C)=O)[C@H]2O)[C@H](O)[C@H]1O)[C@H](O)/C=C/CCCCCCCCCCCCC.C[C@@H]1O[C@H](OP(=O)([O-])OP(=O)([O-])OC[C@H]2O[C@@H](N3/C=N\C4=C3N=C(N)NC4=O)[C@H](O)[C@@H]2O)[C@@H](O)[C@H](O)[C@@H]1O>>*C(=O)N[C@@H](CO[C@@H]1O[C@H](CO)[C@@H](O[C@@H]2O[C@H](CO)[C@H](O)[C@H](O[C@@H]3O[C@H](CO)[C@@H](O[C@@H]4O[C@@H](C)[C@@H](O)[C@@H](O)[C@@H]4O)[C@H](O[C@@H]4O[C@H](CO)[C@H](O)[C@H](O)[C@H]4O[C@@H]4O[C@@H](C)[C@@H](O)[C@@H](O)[C@@H]4O)[C@H]3NC(C)=O)[C@H]2O)[C@H](O)[C@H]1O)[C@H](O)/C=C/CCCCCCCCCCCCC.NC1=NC2=C(N=CN2[C@@H]2O[C@H](COP(=O)([O-])OP(=O)([O-])[O-])[C@@H](O)[C@H]2O)C(=O)N1.[H+]
Status: approved, chemically balanced.

Literature: PMID:11368156

These participants make up RHEA:78319: a III(4)-a-Fuc-Lc4Cer(d18:1(4E)) + GDP-beta-L-fucose = a lactoside IV(2),III(4)-a-[Fuc]2-Lc4Cer(d18:1(4E)) + GDP + H(+)
Specific form of: a lactoside III(4)-a-Fuc-Lc4Cer + GDP-beta-L-fucose = a lactoside IV(2),III(4)-a-[Fuc]2-Lc4Cer + GDP + H(+) (RHEA:62616)
